L-methionine biosynthesis via de novo pathway: steps and enzymes across species

Class: Amino-acid biosynthesis. Curated in 600 organisms.

Members:
- Methionine synthase (EC 2.1.1.-), 19 proteins
- 5,10-methylenetetrahydrofolate reductase (EC 1.5.1.54), 12 proteins: (6S)-5-methyl-5,6,7,8-tetrahydrofolate + NAD(+) = (6R)-5,10-methylene-5,6,7,8-tetrahydrofolate + NADH + H(+)
- Cystathionine gamma-synthase/O-acetylhomoserine (thiol)-lyase (EC 2.5.1.-), 1 protein: O-acetyl-L-homoserine + L-cysteine = L,L-cystathionine + acetate + H(+); O-acetyl-L-homoserine + hydrogen sulfide = L-homocysteine + acetate
- Betaine-homocysteine S-methyltransferase (EC 2.1.1.5), 1 protein: L-homocysteine + glycine betaine = N,N-dimethylglycine + L-methionine

Sub-pathway: L-homoserine from L-aspartate
Step 1 of 3:
- Aspartokinase (EC 2.7.2.4), 27 proteins: L-aspartate + ATP = 4-phospho-L-aspartate + ADP
- Bifunctional aspartokinase/homoserine dehydrogenase (EC 2.7.2.4, 1.1.1.3), 4 proteins: L-homoserine + NADP(+) = L-aspartate 4-semialdehyde + NADPH + H(+); L-homoserine + NAD(+) = L-aspartate 4-semialdehyde + NADH + H(+); L-aspartate + ATP = 4-phospho-L-aspartate + ADP
- Bifunctional aspartokinase/homoserine dehydrogenase 1 (EC 2.7.2.4, 1.1.1.3), 2 proteins: L-homoserine + NADP(+) = L-aspartate 4-semialdehyde + NADPH + H(+); L-homoserine + NAD(+) = L-aspartate 4-semialdehyde + NADH + H(+); L-aspartate + ATP = 4-phospho-L-aspartate + ADP
- Bifunctional aspartokinase/homoserine dehydrogenase 1, chloroplastic (EC 2.7.2.4, 1.1.1.3), 2 proteins: L-homoserine + NADP(+) = L-aspartate 4-semialdehyde + NADPH + H(+); L-homoserine + NAD(+) = L-aspartate 4-semialdehyde + NADH + H(+); L-aspartate + ATP = 4-phospho-L-aspartate + ADP
- Bifunctional aspartokinase/homoserine dehydrogenase 2, chloroplastic (EC 2.7.2.4, 1.1.1.3), 2 proteins: L-homoserine + NADP(+) = L-aspartate 4-semialdehyde + NADPH + H(+); L-homoserine + NAD(+) = L-aspartate 4-semialdehyde + NADH + H(+); L-aspartate + ATP = 4-phospho-L-aspartate + ADP
- Aspartate kinase (EC 2.7.2.4), 2 proteins: L-aspartate + ATP = 4-phospho-L-aspartate + ADP
- Bifunctional aspartokinase/homoserine dehydrogenase 2 (EC 2.7.2.4, 1.1.1.3), 1 protein: L-homoserine + NADP(+) = L-aspartate 4-semialdehyde + NADPH + H(+); L-homoserine + NAD(+) = L-aspartate 4-semialdehyde + NADH + H(+); L-aspartate + ATP = 4-phospho-L-aspartate + ADP
- Aspartokinase 1, chloroplastic (EC 2.7.2.4), 1 protein: L-aspartate + ATP = 4-phospho-L-aspartate + ADP
- Aspartokinase 2, chloroplastic (EC 2.7.2.4), 1 protein: L-aspartate + ATP = 4-phospho-L-aspartate + ADP
- Aspartokinase 3, chloroplastic (EC 2.7.2.4), 1 protein: L-aspartate + ATP = 4-phospho-L-aspartate + ADP
- Aspartokinase 1 (EC 2.7.2.4), 1 protein: L-aspartate + ATP = 4-phospho-L-aspartate + ADP
- Aspartokinase 2 (EC 2.7.2.4), 1 protein: L-aspartate + ATP = 4-phospho-L-aspartate + ADP
- Aspartokinase 3 (EC 2.7.2.4), 1 protein: L-aspartate + ATP = 4-phospho-L-aspartate + ADP
- Bifunctional aspartokinase/homoserine dehydrogenase, chloroplastic (EC 2.7.2.4, 1.1.1.3), 1 protein: L-homoserine + NADP(+) = L-aspartate 4-semialdehyde + NADPH + H(+); L-homoserine + NAD(+) = L-aspartate 4-semialdehyde + NADH + H(+); L-aspartate + ATP = 4-phospho-L-aspartate + ADP
- Aspartate kinase Ask_LysC (EC 2.7.2.4), 1 protein: L-aspartate + ATP = 4-phospho-L-aspartate + ADP
- Probable aspartokinase (EC 2.7.2.4), 1 protein: L-aspartate + ATP = 4-phospho-L-aspartate + ADP
Step 2 of 3:
- Aspartate-semialdehyde dehydrogenase (EC 1.2.1.11), 53 proteins: L-aspartate 4-semialdehyde + phosphate + NADP(+) = 4-phospho-L-aspartate + NADPH + H(+)
- Aspartate-semialdehyde dehydrogenase 1 (EC 1.2.1.11), 1 protein: L-aspartate 4-semialdehyde + phosphate + NADP(+) = 4-phospho-L-aspartate + NADPH + H(+)
- Aspartate-semialdehyde dehydrogenase 2 (EC 1.2.1.11), 1 protein: L-aspartate 4-semialdehyde + phosphate + NADP(+) = 4-phospho-L-aspartate + NADPH + H(+)
Step 3 of 3:
- Homoserine dehydrogenase (EC 1.1.1.3), 22 proteins: L-homoserine + NADP(+) = L-aspartate 4-semialdehyde + NADPH + H(+); L-homoserine + NAD(+) = L-aspartate 4-semialdehyde + NADH + H(+)
- Bifunctional aspartokinase/homoserine dehydrogenase (EC 2.7.2.4, 1.1.1.3), 4 proteins: L-homoserine + NADP(+) = L-aspartate 4-semialdehyde + NADPH + H(+); L-homoserine + NAD(+) = L-aspartate 4-semialdehyde + NADH + H(+); L-aspartate + ATP = 4-phospho-L-aspartate + ADP
- Bifunctional aspartokinase/homoserine dehydrogenase 1 (EC 2.7.2.4, 1.1.1.3), 2 proteins: L-homoserine + NADP(+) = L-aspartate 4-semialdehyde + NADPH + H(+); L-homoserine + NAD(+) = L-aspartate 4-semialdehyde + NADH + H(+); L-aspartate + ATP = 4-phospho-L-aspartate + ADP
- Bifunctional aspartokinase/homoserine dehydrogenase 1, chloroplastic (EC 2.7.2.4, 1.1.1.3), 2 proteins: L-homoserine + NADP(+) = L-aspartate 4-semialdehyde + NADPH + H(+); L-homoserine + NAD(+) = L-aspartate 4-semialdehyde + NADH + H(+); L-aspartate + ATP = 4-phospho-L-aspartate + ADP
- Bifunctional aspartokinase/homoserine dehydrogenase 2, chloroplastic (EC 2.7.2.4, 1.1.1.3), 2 proteins: L-homoserine + NADP(+) = L-aspartate 4-semialdehyde + NADPH + H(+); L-homoserine + NAD(+) = L-aspartate 4-semialdehyde + NADH + H(+); L-aspartate + ATP = 4-phospho-L-aspartate + ADP
- Bifunctional aspartokinase/homoserine dehydrogenase 2 (EC 2.7.2.4, 1.1.1.3), 1 protein: L-homoserine + NADP(+) = L-aspartate 4-semialdehyde + NADPH + H(+); L-homoserine + NAD(+) = L-aspartate 4-semialdehyde + NADH + H(+); L-aspartate + ATP = 4-phospho-L-aspartate + ADP
- Bifunctional aspartokinase/homoserine dehydrogenase, chloroplastic (EC 2.7.2.4, 1.1.1.3), 1 protein: L-homoserine + NADP(+) = L-aspartate 4-semialdehyde + NADPH + H(+); L-homoserine + NAD(+) = L-aspartate 4-semialdehyde + NADH + H(+); L-aspartate + ATP = 4-phospho-L-aspartate + ADP

Sub-pathway: O-acetyl-L-homoserine from L-homoserine
Step 1 of 1:
- Homoserine O-acetyltransferase (EC 2.3.1.31), 221 proteins: L-homoserine + acetyl-CoA = O-acetyl-L-homoserine + CoA
- Homoserine O-acetyltransferase 1 (EC 2.3.1.31), 1 protein: L-homoserine + acetyl-CoA = O-acetyl-L-homoserine + CoA
- Homoserine O-acetyltransferase 2 (EC 2.3.1.31), 1 protein: L-homoserine + acetyl-CoA = O-acetyl-L-homoserine + CoA
- Bifunctional methionine biosynthesis protein MetXA/MetW (EC 2.3.1.31), 1 protein: L-homoserine + acetyl-CoA = O-acetyl-L-homoserine + CoA

Sub-pathway: L-homocysteine from O-acetyl-L-homoserine
Members:
- Homocysteine/cysteine synthase (EC 2.5.1.47, 2.5.1.49), 3 proteins: O-acetyl-L-homoserine + methanethiol = L-methionine + acetate + H(+); O-acetyl-L-homoserine + hydrogen sulfide = L-homocysteine + acetate; O-acetyl-L-serine + hydrogen sulfide = L-cysteine + acetate
- Homocysteine synthase (EC 2.5.1.49), 2 proteins: O-acetyl-L-homoserine + methanethiol = L-methionine + acetate + H(+); O-acetyl-L-homoserine + hydrogen sulfide = L-homocysteine + acetate
Step 1 of 1:
- O-acetyl-L-homoserine sulfhydrylase (EC 2.5.1.-), 2 proteins: O-acetyl-L-homoserine + hydrogen sulfide = L-homocysteine + acetate
- O-acetyl-L-homoserine sulfhydrylase (EC 2.5.1.49), 1 protein: O-acetyl-L-homoserine + hydrogen sulfide = L-homocysteine + acetate; O-acetyl-L-homoserine + methanethiol = L-methionine + acetate + H(+)
- O-acetyl-L-homoserine sulfhydrylase 1 (EC 2.5.1.-), 1 protein: O-acetyl-L-homoserine + hydrogen sulfide = L-homocysteine + acetate

Sub-pathway: O-succinyl-L-homoserine from L-homoserine
Step 1 of 1:
- Homoserine O-succinyltransferase (EC 2.3.1.46), 204 proteins: L-homoserine + succinyl-CoA = O-succinyl-L-homoserine + CoA

Sub-pathway: L-cystathionine from O-succinyl-L-homoserine
Step 1 of 1:
- Cystathionine gamma-synthase (EC 2.5.1.48), 6 proteins: O-succinyl-L-homoserine + L-cysteine = L,L-cystathionine + succinate + H(+)
- Cystathionine gamma-synthase 1, chloroplastic (EC 2.5.1.160), 2 proteins: O-phospho-L-homoserine + L-cysteine = L,L-cystathionine + phosphate; O-succinyl-L-homoserine + L-cysteine = L,L-cystathionine + succinate + H(+)
- Probable cystathionine gamma-synthase 2 (EC 2.5.1.160), 1 protein: O-phospho-L-homoserine + L-cysteine = L,L-cystathionine + phosphate; O-succinyl-L-homoserine + L-cysteine = L,L-cystathionine + succinate + H(+)
- Probable cystathionine gamma-synthase (EC 2.5.1.48), 1 protein: O-succinyl-L-homoserine + L-cysteine = L,L-cystathionine + succinate + H(+)
- Putative cystathionine gamma-synthase YML082W (EC 2.5.1.48), 1 protein: O-succinyl-L-homoserine + L-cysteine = L,L-cystathionine + succinate + H(+)

Sub-pathway: L-homocysteine from L-cystathionine
Step 1 of 1:
- Cystathionine beta-lyase (EC 4.4.1.13), 11 proteins: L,L-cystathionine + H2O = L-homocysteine + pyruvate + NH4(+); an S-substituted L-cysteine + H2O = a thiol + pyruvate + NH4(+)
- Putative cystathionine beta-lyase (EC 4.4.1.13), 6 proteins: L,L-cystathionine + H2O = L-homocysteine + pyruvate + NH4(+); an S-substituted L-cysteine + H2O = a thiol + pyruvate + NH4(+)
- Cystathionine beta-lyase MetC (EC 4.4.1.13), 2 proteins: L,L-cystathionine + H2O = L-homocysteine + pyruvate + NH4(+); an S-substituted L-cysteine + H2O = a thiol + pyruvate + NH4(+)
- Cystathionine beta-lyase MetC (EC 4.4.1.13, 4.4.1.28), 1 protein: L,L-cystathionine + H2O = L-homocysteine + pyruvate + NH4(+); L-cysteine + H2O = hydrogen sulfide + pyruvate + NH4(+) + H(+); an S-substituted L-cysteine + H2O = a thiol + pyruvate + NH4(+)
- Cystathionine beta-lyase, chloroplastic (EC 4.4.1.13), 1 protein: L,L-cystathionine + H2O = L-homocysteine + pyruvate + NH4(+); an S-substituted L-cysteine + H2O = a thiol + pyruvate + NH4(+)
- Cystathionine beta-lyase PatB (EC 4.4.1.13), 1 protein: L,L-cystathionine + H2O = L-homocysteine + pyruvate + NH4(+); an S-substituted L-cysteine + H2O = a thiol + pyruvate + NH4(+)
- Cystathionine beta lyase (EC 4.4.1.13), 1 protein: L,L-cystathionine + H2O = L-homocysteine + pyruvate + NH4(+); an S-substituted L-cysteine + H2O = a thiol + pyruvate + NH4(+)

Sub-pathway: L-homocysteine from O-succinyl-L-homoserine
Step 1 of 1:
- O-succinylhomoserine sulfhydrylase (EC 2.5.1.-), 3 proteins: O-succinyl-L-homoserine + hydrogen sulfide = L-homocysteine + succinate

Sub-pathway: L-methionine from L-homocysteine (BhmT route)
Step 1 of 1:
- Betaine--homocysteine S-methyltransferase 1 (EC 2.1.1.5), 9 proteins: L-homocysteine + glycine betaine = N,N-dimethylglycine + L-methionine
- S-methylmethionine--homocysteine S-methyltransferase BHMT2 (EC 2.1.1.10), 4 proteins: S-methyl-L-methionine + L-homocysteine = 2 L-methionine + H(+)

Sub-pathway: L-methionine from L-homocysteine (MetE route)
Step 1 of 1:
- 5-methyltetrahydropteroyltriglutamate--homocysteine methyltransferase (EC 2.1.1.14), 271 proteins: 5-methyltetrahydropteroyltri-L-glutamate + L-homocysteine = tetrahydropteroyltri-L-glutamate + L-methionine
- 5-methyltetrahydropteroyltriglutamate--homocysteine methyltransferase 1 (EC 2.1.1.14), 2 proteins: 5-methyltetrahydropteroyltri-L-glutamate + L-homocysteine = tetrahydropteroyltri-L-glutamate + L-methionine
- 5-methyltetrahydropteroyltriglutamate--homocysteine methyltransferase 2 (EC 2.1.1.14), 2 proteins: 5-methyltetrahydropteroyltri-L-glutamate + L-homocysteine = tetrahydropteroyltri-L-glutamate + L-methionine
- 5-methyltetrahydropteroyltriglutamate--homocysteine methyltransferase 3, chloroplastic (EC 2.1.1.14), 1 protein: 5-methyltetrahydropteroyltri-L-glutamate + L-homocysteine = tetrahydropteroyltri-L-glutamate + L-methionine
- Probable 5-methyltetrahydropteroyltriglutamate--homocysteine methyltransferase (EC 2.1.1.14), 1 protein: 5-methyltetrahydropteroyltri-L-glutamate + L-homocysteine = tetrahydropteroyltri-L-glutamate + L-methionine

Sub-pathway: L-methionine from L-homocysteine (MetH route)
Step 1 of 1:
- Methionine synthase (EC 2.1.1.13), 18 proteins: (6S)-5-methyl-5,6,7,8-tetrahydrofolate + L-homocysteine = (6S)-5,6,7,8-tetrahydrofolate + L-methionine
- Probable methionine synthase (EC 2.1.1.13), 2 proteins: (6S)-5-methyl-5,6,7,8-tetrahydrofolate + L-homocysteine = (6S)-5,6,7,8-tetrahydrofolate + L-methionine
